Text mining of the figure suggests these Homo sapiens genes: ATG13, EIF4B, RPS6

Caption: Model for regulation of nitrogen availability response. Our data as well as previous microscopy data suggest that the nitrogen depletion plays a role in chloroplast structure and metabolism [, , ]. More precisely our data support a two-phase acclimation of the chloroplast during N depletion. A first highlight-like response due to the depletion of stromal protein and supported by the accumulation of LHCII/PSII protein which leads potentially to ROS acclimation, both events could trigger a signal for chloroplast degradation as suggested in Arabidopsis []. High phosphorylation levels of CP29 at the early stage of N depletion support those data and could be implicated in the regulation of Fv/Fm []. The second step consists in the dismantlement of the chloroplast from 24 h on. Chloroplast dismantlement might involve the BR signaling pathway (see “”). Two protein kinases were shown to play a central role, CGK2 and DYRKP. They are connected to central metabolism which shows a clear switch to mitochondrial respiration (a process tightly controlled by protein phosphorylation) and protein translation (tight control by EIF phosphorylation). Data obtained for EIF4B phosphorylation are suggesting a down-regulation of the TOR complex. In this model, we propose that the higher phosphorylation levels observed for NNK1, RPS6, and ATG13 indicate a possible inhibition of the PP2A branch signaling of the TOR pathway by activation of CKIN pathway (CKIN 1, 2, and 3 are the AMPK/SnRK1 orthologs in Chlamydomonas as defined in []). This is further suggested by the higher phosphorylation level of CDPKK2, as proposed in yeast []. For example, the red-dashed arrow between TOR and RPS6 indicate that TOR indirectly and positively regulates RPS6 by phosphorylation. ROS is reactive oxygen species; PS is photosystem; LHCII is Light-Harvesting complex-II; e represents electron from the electron transfer chain; and LB stands for Lipid Bodies
Paper: Quantitative in vivo phosphoproteomics reveals reversible signaling processes during nitrogen starvation and recovery in the biofuel model organism Chlamydomonas reinhardtii. Valentin Roustan, et al. Biotechnol Biofuels. 2017;10:280. PMC5704542, F8
Pathway figure: Model for regulation of nitrogen availability response
